Relations of Homo sapiens NANS in Recon X, through Pathway Commons
Pathway Commons derived these pairs by rule from the database's reactions. Any PMIDs belong to those reactions, and may not test the pair.

NANS catalyses a step that follows the step catalysed by AACS [PMID 7061426, 7150652, 8717435, 10749855, 16906315]; ENO2 [PMID 5939, 2045099, 2462567, 3208766, 3529090, 4413246 and 4 more]; ENO3 [PMID 5939, 2462567, 3208766, 3529090, 4413246, 6626557 and 3 more]; GNE [PMID 7252518, 10330343, 10334995, 10431835, 10749855, 11308027 and 6 more]; HK1 [PMID 10749855]; HK2 [PMID 10749855]; HK3 [PMID 10749855]; HKDC1 [PMID 10749855]; MPI [PMID 10749855]; NAGK [PMID 10330343, 10431835, 10749855, 11308027]; NME1 [PMID 8967971, 10585400, 10749855]; NME1-NME2 [PMID 8967971, 10585400, 10749855]; NME2 [PMID 8967971, 10585400, 10749855]; NME3 [PMID 8967971, 10585400, 10749855]; NME4 [PMID 8967971, 10585400, 10749855]; NME5 [PMID 8967971, 10585400, 10749855]; NME6 [PMID 8967971, 10585400, 10749855]; NME7 [PMID 8967971, 10585400, 10749855]; OTC [PMID 7061426, 7150652, 8717435, 10749855, 16906315]; PCK1 [PMID 2981716, 8325643, 10749855, 11851336, 13438893, 17211624 and 2 more]; PGM2 [PMID 10749855]; PKLR [PMID 8967971, 10585400, 10749855]; PKM [PMID 8967971, 10585400, 10749855]; PMM1 [PMID 10749855].
NANS controls consumption of D-mannose 6-phosphate [PMID 10749855]; N-acetyl-D-mannosamine 6-phosphate(2-) [PMID 10749855]; phosphoenolpyruvate [PMID 10749855].
NANS controls production of N-acetylneuraminic acid 9-phosphate [PMID 10749855].